# Taok1 (TAO kinase 1)

Organism: Mus musculus
Source: PhosphoSitePlus regulatory sites

Modified sites with a known effect (1):
- T440 phosphorylation: RNREHFAtIRTASLV | function: molecular association, regulation | process: cytoskeletal reorganization | protein binding: MYL5 (induced); DBN1 (induced) | note: spine development | PMID 25456499

Protein type: EC 2.7.11.1; KINASE; Kinase, protein; Protein kinase, STE; Protein kinase, Ser/Thr (non-receptor)
UniProt: Q5F2E8
